RHEA:44628: dihydroanticapsin 7-dehydrogenase

Enzyme classification: EC 1.1.1.385, dihydroanticapsin 7-dehydrogenase
Equation: L-dihydroanticapsin + NAD(+) = L-anticapsin + NADH + H(+)
Left side:
- L-dihydroanticapsin [L-dihydroanticapsin zwitterion]: CHEBI:84358; formula C9H15NO4, charge 0; SMILES [NH3+][C@@H](C[C@@H]1CC[C@@H](O)[C@@H]2O[C@H]12)C(=O)[O-]
- NAD(+) [NAD(1−)]: CHEBI:57540; formula C21H26N7O14P2, charge -1; SMILES NC(=O)c1ccc[n+]([C@@H]2O[C@H](COP(=O)([O-])OP(=O)([O-])OC[C@H]3O[C@@H](n4cnc5c(N)ncnc54)[C@H](O)[C@@H]3O)[C@@H](O)[C@H]2O)c1
Right side:
- L-anticapsin [anticapsin zwitterion]: CHEBI:84310; formula C9H13NO4, charge 0; SMILES [NH3+][C@@H](C[C@@H]1CCC(=O)[C@@H]2O[C@H]12)C(=O)[O-]
- NADH [NADH(2−)]: CHEBI:57945; formula C21H27N7O14P2, charge -2; SMILES NC(=O)C1=CN([C@@H]2O[C@H](COP(=O)([O-])OP(=O)([O-])OC[C@H]3O[C@@H](n4cnc5c(N)ncnc54)[C@H](O)[C@@H]3O)[C@@H](O)[C@H]2O)C=CC1
- H(+) [hydron]: CHEBI:15378; formula H, charge 1; SMILES [H+]
Reaction SMILES (left to right): [NH3+][C@@H](C[C@@H]1CC[C@@H](O)[C@@H]2O[C@H]12)C(=O)[O-].NC(=O)C1=CC=C[N+]([C@@H]2O[C@H](COP(=O)([O-])OP(=O)([O-])OC[C@H]3O[C@@H](N4C=NC5=C4N=CN=C5N)[C@H](O)[C@@H]3O)[C@@H](O)[C@H]2O)=C1>>[NH3+][C@@H](C[C@@H]1CCC(=O)[C@@H]2O[C@H]12)C(=O)[O-].NC(=O)C1=CN([C@@H]2O[C@H](COP(=O)([O-])OP(=O)([O-])OC[C@H]3O[C@@H](N4C=NC5=C4N=CN=C5N)[C@H](O)[C@@H]3O)[C@@H](O)[C@H]2O)C=CC1.[H+]
Status: approved, chemically balanced.
Cross-references: MetaCyc RXN-16285; KEGG R10917

Enzymes curated in Swiss-Prot (3 proteins, 3 organisms):
- Bacillus subtilis (strain 168): bacC, Dihydroanticapsin 7-dehydrogenase (P39640; experimental; PMID:23317005)
- Bacillus amyloliquefaciens (Bacillus velezensis): bacC, Dihydroanticapsin 7-dehydrogenase (Q8KWS9; by similarity)
- Bacillus subtilis: bacC, Dihydroanticapsin 7-dehydrogenase (Q8KWT4; by similarity)

Literature: PMID:23317005
